RDH5, retinol dehydrogenase 5 (11-cis/9-cis) (Homo sapiens)
===========================================================

Lipid-related gene in the LIPID MAPS Proteome Database (LMP002197). Gene ID 5959. UniProt Q92781.

Synonyms: 9cRDH; HSD17B9; RDH1; SDR9C5
Alternate names: 11-cis retinol dehydrogenase; 11-cis RDH; 11-cis RoDH; retinol dehydrogenase 1; 9-cis retinol dehydrogenase; 9-cis-retinol specific dehydrogenase; retinol dehydrogenase 5 (11-cis and 9-cis); short chain dehydrogenase/reductase family 9C, member 5
Map Location: 12q13-q14
EC Number: 1.1.1.315
Summary: This gene encodes an enzyme belonging to the short-chain dehydrogenases/reductases (SDR) family. This retinol dehydrogenase functions to catalyze the final step in the biosynthesis of 11-cis retinaldehyde, which is the universal chromophore of visual pigments. Mutations in this gene cause autosomal recessive fundus albipunctatus, a rare form of night blindness that is characterized by a delay in the regeneration of cone and rod photopigments. Alternative splicing results in multiple transcript variants. Read-through transcription also exists between this gene and the neighboring upstream BLOC1S1 (biogenesis of lysosomal organelles complex-1, subunit 1) gene. [provided by RefSeq, Dec 2010]
Biophysicochemical Properties: pH dependence: Optimum pH is 7.5-8.0 for 9-cis retinol dehydrogenase activity. ;
Catalytic Activity: 11-cis-retinol-[retinal-binding-protein] + NAD(+) = 11-cis-retinal-[retinol-binding-protein] + NADH.
Disease: Retinitis punctata albescens (RPA) [MIM
Enzyme Regulation: Inhibited by 9-cis-, 13-cis- and all-trans- retinoic acids, with the most potent inhibitor being 13-cis- retinoic acid. Weakly inhibited by oleic acid.
Function: Stereospecific 11-cis retinol dehydrogenase, which catalyzes the final step in the biosynthesis of 11-cis retinaldehyde, the universal chromophore of visual pigments. Also able to oxidize 9-cis-retinol and 13-cis-retinol, but not all- trans-retinol. Active in the presence of NAD as cofactor but not in the presence of NADP. {ECO
Pathway: Cofactor metabolism; retinol metabolism.
Similarity: Belongs to the short-chain dehydrogenases/reductases (SDR) family.
Subcellular Location: Membrane ; Peripheral membrane protein . Endoplasmic reticulum lumen .
Subunit: Homodimer.
Tissue Specificity: Abundant in the retinal pigment epithelium. Expressed at high levels in mammary tissue, kidney and testis, and at lower levels in liver, heart, adrenal gland, lung, pancreas and skeletal muscle.
KEGG pathways: Retinol metabolism
Reactome pathways: The canonical retinoid cycle in rods (twilight vision)
GO function: retinol dehydrogenase activity (TAS)
GO process: phototransduction, visible light (TAS); retinoid metabolic process (TAS); retinol metabolic process (IEA); visual perception (TAS)
GO component: cell body (IEA); endoplasmic reticulum lumen (IEA); endoplasmic reticulum membrane (TAS)
Domains: Glucose/ribitol dehydrogenase; NAD(P)-binding domain; Short-chain dehydrogenase/reductase SDR